Reaction: S-adenosyl-L-homocysteine + H(+) + (2R,3S)-2,7-dihydroxy-4'-methoxyisoflavanone = (S)-S-adenosyl-L-methionine + (2R,3S)-2,4',7-trihydroxyisoflavanone
Mass and charge balanced.

The same reaction in each source database:
- SABIO-RK: S-Adenosyl-L-methionine + 2,7,4'-Trihydroxyisoflavanone = S-Adenosyl-L-homocysteine + 2,7-Dihydroxy-4'-methoxyisoflavanone

Names: 2,7,4'-trihydroxyisoflavanone 4'-O-methyltransferase
EC numbers: 2.1.1.212 (2,7,4'-trihydroxyisoflavanone 4'-O-methyltransferase)
Source identifiers: SABIO-RK 14604
MetaNetX MNXR197561
